AgaR regulon
Streptococcus mitis B6, RegPrecise 3

Biological process: N-acetylgalactosamine utilization
Effector: N-acetylgalactosamine
Regulator family: GntR/Others
Regulator locus tag: smi_0078
Regulog: AgaR - Streptococcaceae
Regulator type: Transcription factor
Regulation mode: repressor
Size: 6 genes in 2 operons
Method: comparative genomics reconstruction; positions are relative to the first gene's start codon

Regulated operons:
- agaR. Site: TTTGTTGATATATTAAATAT at -282 (score 5.5). Genes: agaR (smi_0078): N-acetylgalactosamine utilization transcriptional regulator AgaR, GntR family.
- bgaC-gadV-gadW-gadE-gadF. Site: ATATTTAATATATCAACAAA at -56 (score 5.5). Genes: bgaC (smi_0079): Beta-galactosidase (EC 3.2.1.23); gadV (smi_0080): Predicted galactosamine disaccharide-specific PTS system, IIB component (EC 2.7.1.69); gadW (smi_0081): Predicted galactosamine disaccharide-specific PTS system, IIC component (EC 2.7.1.69); gadE (smi_0082): Predicted galactosamine disaccharide-specific PTS system, IID component (EC 2.7.1.69); gadF (smi_0083): Predicted galactosamine disaccharide-specific PTS system, IIA component (EC 2.7.1.69).
